EC 3.5.1.5: urease (BRENDA) (part 3 of 10)
Reaction: Urea + H2O = CO2 + 2 NH3
IC50 in Canavalia ensiformis: 0.000003 mM for N-(4-methyl-2-nitrophenyl)phosphoric triamide [Font 2008]; 0.000005 mM for N-(6-ethoxy-1,3-benzothiazol-2-yl)phosphoric triamide [Font 2008]; 0.000005 mM for N-(6-fluoro-1,3-benzothiazol-2-yl)phosphoric triamide [Font 2008]; 0.00001 mM for N-(4-methoxy-1,3-benzothiazol-2-yl)phosphoric triamide [Font 2008]; 0.00001 mM for N-(4-methyl-1,3-benzothiazol-2-yl)phosphoric triamide [Font 2008]; 0.000014 mM for N-(2-phenylethyl)phosphoric triamide [Font 2008]; 0.000016 mM for 4-(benzyloxy)phenyl diamidophosphate [Font 2008]; 0.00002 mM for N-(2-methoxy-4-nitrophenyl)phosphoric triamide [Font 2008]; 0.00002 mM for N-[2-(difluoromethoxy)phenyl]phosphoric triamide [Font 2008]; 0.000025 mM for 3,5-dimethylphenyl diamidophosphate [Font 2008]; 0.000048 mM for N-[2-(4-fluorophenyl)ethyl]phosphoric triamide [Font 2008]; 0.000063 mM for 4-nitrophenyl diamidophosphate [Font 2008]; 0.00007 mM for N-(3-nitropyridin-2-yl)phosphoric triamide [Font 2008]; 0.0001 mM for N-n-butylthiophosphorictriamide [Font 2008]; 0.0003 mM for N-(4-nitrophenyl)phosphoric triamide [Font 2008]; 0.00053 mM for N-naphthalen-1-ylphosphoric triamide [Font 2008]; 0.00071 mM for N-(3-morpholin-2-ylpropyl)phosphoric triamide [Font 2008]; 0.00256 mM for N-adamant-1-ylphosphoric triamide [Font 2008]; 0.00296 mM for N-1,3-benzothiazol-2-ylphosphorothioic triamide [Font 2008]; 0.003 mM for N-(2-nitrophenyl)phosphoric triamide [Font 2008]; 0.0035 mM for N-[4-(benzyloxy)phenyl]phosphoric triamide [Font 2008]; 0.00363 mM for N-phenylphosphoric triamide [Font 2008]; 0.00557 mM for N-(3-methoxyphenyl)phosphoric triamide [Font 2008]; 0.01298 mM for N-(4-phenoxyphenyl)phosphoric triamide [Font 2008]; 0.01386 mM for N-(2-phenylethyl)phosphorothioic triamide [Font 2008]; 0.01654 mM for O-[4-(benzyloxy)phenyl] diamidothiophosphate [Font 2008]; 0.04255 mM for N-(3-methylpyridin-2-yl)phosphorothioic triamide [Font 2008]; 0.04425 mM for N-(4-cyclohexylphenyl)phosphoric triamide [Font 2008]; 0.075 mM for N-[2-(trifluoromethoxy)phenyl]phosphoric triamide [Font 2008]; 0.002-0.003 mM for Cu2+ [Krajewska 2008]; 0.002-0.003 mM for Hg2+ [Krajewska 2008]; 0.002-0.003 mM for Ag+ [Krajewska 2008]; 0.002-0.003 mM for (Hg2)2+ [Krajewska 2008]; 0.01907 mM for 2-[2-(1,3-benzodioxol-5-yl)-2,3-dihydro-1,5-benzothiazepin-4-yl]phenol [Ansari 2009]; 0.0211 mM for Thiourea [Ansari 2009]; 0.02465 mM for 2-(4-methylphenyl)-4-phenyl-2,3-dihydro-1,5-benzothiazepine [Ansari 2009]; 0.02631 mM for 2,4-diphenyl-2,3-dihydro-1,5-benzothiazepine [Ansari 2009]
IC50 in Canavalia ensiformis: 0.03251 mM for (2E)-3-(1,3-benzodioxol-5-yl)-1-(2-hydroxyphenyl)prop-2-en-1-one [Ansari 2009]; 0.03671 mM for 2-(4-nitrophenyl)-4-phenyl-2,3-dihydro-1,5-benzothiazepine [Ansari 2009]; 0.09121 mM for 2-[(2S,4R)-2-phenyl-2,3,4,5-tetrahydro-1,5-benzothiazepin-4-yl]phenol [Ansari 2009]; 0.09374 mM for 2-[(2S,4R)-2-(4-fluorophenyl)-2,3,4,5-tetrahydro-1,5-benzothiazepin-4-yl]phenol [Ansari 2009]; 0.025 mM for 5-hydroxy-1,4-naphthoquinone (pH 7.7, temperature not provided) [Kot 2010]; 0.03 mM for 1,4-Naphthoquinone (pH 7.7, temperature not provided) [Kot 2010]; 0.08 mM for quercetin (pH 6.0, 37°C) [Shabana 2010]; 0.12 mM for guaijaverin (pH 6.0, 37°C) [Shabana 2010]; 0.14 mM for avicularin (pH 6.0, 37°C) [Shabana 2010]; 0.16 mM for isoquercitrin (pH 6.0, 37°C) [Shabana 2010]; 0.19 mM for quercetin-4'-O-beta-D-glucopyranoside (pH 6.0, 37°C) [Shabana 2010]; 0.2 mM for quercitrin (pH 6.0, 37°C) [Shabana 2010]; 0.0224 mM for (2-[[(2-[[2-(hydroxy-kappaO)ethyl]amino-kappaN]ethyl)imino-kappaN]methyl]-4-nitrophenolato-kappaO)(nitrato-kappaO)copper (pH and temperature not specified in the publication) [You 2010]; 0.02425 mM for chloro(2-[[(2-[[2-(hydroxy-kappaO)ethyl]amino-kappaN]ethyl)imino-kappaN]methyl]-4-nitrophenolato-kappaO)copper (pH and temperature not specified in the publication) [You 2010]; 0.045 mM for Acetohydroxamic acid (pH and temperature not specified in the publication) [You 2010]; 0.1 mM for (2-[[(2-[[2-(hydroxy-kappaO)ethyl]amino-kappaN]ethyl)imino-kappaN]methyl]-4-nitrophenolato-kappaO)(methoxymethanolato-kappaO)zinc (value above 0.1, pH and temperature not specified in the publication) [You 2010]; 0.0209 mM for tetracosyl (2E)-3-(3,4-dihydroxyphenyl)prop-2-enoate (pH 6.8, 30°C) [Arfan 2010]; 0.021 mM for Thiourea (pH 6.8, 30°C) [Arfan 2010, Khan 2010b]; 0.037 mM for 3,4,5-trihydroxy-9H-xanthen-9-one (pH 6.8, 30°C) [Arfan 2010]; 0.138 mM for 2,4,6-trihydroxy-9H-xanthen-9-one (pH 6.8, 30°C) [Arfan 2010]; 0.0161 mM for [5-[(4-methylphenyl)amino]-1,3,4-oxadiazol-2-yl](phenyl)methanol (pH and temperature not specified in the publlication) [Akhtar 2010]; 0.0167 mM for 5-[hydroxy(phenyl)methyl]-4-(4-methylphenyl)-2,4-dihydro-3H-1,2,4-triazole-3-thione (pH and temperature not specified in the publlication) [Akhtar 2010]; 0.0182 mM for 4-(4-chlorophenyl)-5-[hydroxy(phenyl)methyl]-2,4-dihydro-3H-1,2,4-triazole-3-thione (pH and temperature not specified in the publlication) [Akhtar 2010]; 0.021 mM for Thiourea (pH and temperature not specified in the publlication) [Akhtar 2010]
IC50 in Canavalia ensiformis: 0.032 mM for 4-(4-bromophenyl)-5-[hydroxy(phenyl)methyl]-2,4-dihydro-3H-1,2,4-triazole-3-thione (pH and temperature not specified in the publlication) [Akhtar 2010]; 0.0803 mM for [5-[(4-nitrophenyl)amino]-1,3,4-oxadiazol-2-yl](phenyl)methanol (pH and temperature not specified in the publlication) [Akhtar 2010]; 0.1317 mM for 5-[hydroxy(phenyl)methyl]-4-(4-nitrophenyl)-2,4-dihydro-3H-1,2,4-triazole-3-thione (pH and temperature not specified in the publlication) [Akhtar 2010]; 0.00281 mM for methyl 2-amino-4-methylthiophene-3-carboxylate (pH 8.2, 30°C) [Khan 2010a]; 0.00299 mM for methyl 2-[bis(chlorocarbonyl)amino]-4,5,6,7-tetrahydro-1-benzothiophene-3-carboxylate (pH 8.2, 30°C) [Khan 2010a]; 0.00504 mM for methyl 2-amino-5,6-dihydro-4H-cyclopenta[b]thiophene-3-carboxylate (pH 8.2, 30°C) [Khan 2010a]; 0.0093 mM for methyl 2-amino-4,5,6,7-tetrahydro-1-benzothiophene-3-carboxylate (pH 8.2, 30°C) [Khan 2010a]; 0.01054 mM for methyl 2-[[(methylsulfanyl)carbonothioyl]amino]-4,5,6,7-tetrahydro-1-benzothiophene-3-carboxylate (pH 8.2, 30°C) [Khan 2010a]; 0.01242 mM for methyl 2-[[(chloromethoxy)carbonyl]amino]-4,5,6,7-tetrahydro-1-benzothiophene-3-carboxylate (pH 8.2, 30°C) [Khan 2010a]; 0.01658 mM for methyl 2-amino-5,6,7,8-tetrahydro-4H-cyclohepta[b]thiophene-3-carboxylate (pH 8.2, 30°C) [Khan 2010a]; 0.01832 mM for methyl 2-[(methoxycarbonyl)amino]-4,5,6,7-tetrahydro-1-benzothiophene-3-carboxylate (pH 8.2, 30°C) [Khan 2010a]; 0.01945 mM for methyl 2-[[(dichloromethoxy)carbonyl]amino]-4,5,6,7-tetrahydro-1-benzothiophene-3-carboxylate (pH 8.2, 30°C) [Khan 2010a]; 0.0241 mM for Acetohydroxamic acid (pH 8.2, 30°C) [Khan 2010a]; 0.02908 mM for methyl 2-[[(chloromethoxy)carbonyl]amino]-5,6,7,8-tetrahydro-4H-cyclohepta[b]thiophene-3-carboxylate (pH 8.2, 30°C) [Khan 2010a]; 0.03184 mM for methyl 2-amino-4,5,6,7,8,9-hexahydrocycloocta[b]thiophene-3-carboxylate (pH 8.2, 30°C) [Khan 2010a]; 0.0144 mM for [(dimethylamino)methyl]methylphosphinic acid (pH 7.0, 37°C) [Berlicki 2012]; 0.082 mM for [(dimethylamino)methyl]phosphonic acid (pH 7.0, 37°C) [Berlicki 2012]; 0.432 mM for (aminomethyl)phosphonic acid (pH 7.0, 37°C) [Berlicki 2012]; 0.678 mM for [(methylamino)methyl]phosphonic acid (pH 7.0, 37°C) [Berlicki 2012]; 0.884 mM for methyl[(methylamino)methyl]phosphinic acid (pH 7.0, 37°C) [Berlicki 2012]; 1.455 mM for [(acetylamino)methyl]methylphosphinic acid (pH 7.0, 37°C) [Berlicki 2012]; 1.632 mM for [(benzylamino)methyl]methylphosphinic acid (pH 7.0, 37°C) [Berlicki 2012]
IC50 in Canavalia ensiformis: 0.0456 mM for 4-(2,4-dimethylphenyl)-5-(3-nitrophenyl)-2,4-dihydro-3H-1,2,4-triazole-3-thione (pH 6.8, 30°C) [Khan 2010b]; 0.086 mM for 4-(2,3-dimethylphenyl)-5-phenyl-2,4-dihydro-3H-1,2,4-triazole-3-thione (pH 6.8, 30°C) [Khan 2010b]; 0.1708 mM for 5-(4-chlorophenyl)-4-(2,4-dimethylphenyl)-2,4-dihydro-3H-1,2,4-triazole-3-thione (pH 6.8, 30°C) [Khan 2010b]; 0.2147 mM for 5-(4-chlorophenyl)-N-(2,6-dimethylphenyl)-1,3,4-thiadiazol-2-amine (pH 6.8, 30°C) [Khan 2010b]; 0.3132 mM for 5-(2-chlorophenyl)-N-(2,6-dimethylphenyl)-1,3,4-thiadiazol-2-amine (pH 6.8, 30°C) [Khan 2010b]; 0.357 mM for 5-(3-chlorophenyl)-4-(2,6-dimethylphenyl)-2,4-dihydro-3H-1,2,4-triazole-3-thione (pH 6.8, 30°C) [Khan 2010b]; 0.3982 mM for N-(2,4-dimethylphenyl)-5-(3-nitrophenyl)-1,3,4-thiadiazol-2-amine (pH 6.8, 30°C) [Khan 2010b]; 0.4261 mM for N-(2,3-dimethylphenyl)-5-phenyl-1,3,4-thiadiazol-2-amine (pH 6.8, 30°C) [Khan 2010b]; 0.4596 mM for 5-(3-chlorophenyl)-4-(2,4-dimethylphenyl)-2,4-dihydro-3H-1,2,4-triazole-3-thione (pH 6.8, 30°C) [Khan 2010b]; 0.4836 mM for 5-(4-chlorophenyl)-N-(2,3-dimethylphenyl)-1,3,4-thiadiazol-2-amine (pH 6.8, 30°C) [Khan 2010b]; 0.000102 mM for (E)-1-(3-nitrobenzylidene)thiosemicarbazide (pH 8.2, 37°C) [Aslam 2011]; 0.000127 mM for (E)-1-(4-(N,N-dimethylamino)benzylidene)thiosemicarbazide (pH 8.2, 37°C) [Aslam 2011]; 0.000177 mM for (E)-1-(3-methoxybenzylidene)thiosemicarbazide (pH 8.2, 37°C) [Aslam 2011]; 0.000215 mM for (E)-1-(2-chlorobenzylidene)thiosemicarbazide (pH 8.2, 37°C) [Aslam 2011]; 0.00022 mM for (E)-2-(2,3-dihydroxybenzylidene)hydrazinecarbothioamide (pH 8.2, 37°C) [Aslam 2011]; 0.000233 mM for (E)-2-(4-hydroxy-3,5-dimethoxybenzylidene)hydrazinecarbothioamide (pH 8.2, 37°C) [Aslam 2011]; 0.000263 mM for (E)-2-(2-(benzyloxy)benzylidene)hydrazinecarbothioamide (pH 8.2, 37°C) [Aslam 2011]; 0.00033 mM for (E)-2-(3-(benzyloxy)-4-methoxybenzylidene)hydrazinecarbothioamide (pH 8.2, 37°C) [Aslam 2011]; 0.00041 mM for (E)-1-(4-chlorobenzylidene)thiosemicarbazide (pH 8.2, 37°C) [Aslam 2011]; 0.000457 mM for (E)-1-((E)-3-phenylallylidene)thiosemicarbazide (pH 8.2, 37°C) [Aslam 2011]; 0.000547 mM for (E)-1-(4-nitrobenzylidene)thiosemicarbazide (pH 8.2, 37°C) [Aslam 2011]; 0.00067 mM for (E)-1-(3-chlorobenzylidene)thiosemicarbazide (pH 8.2, 37°C) [Aslam 2011]; 0.000682 mM for (E)-2-(4-hydroxybenzylidene)hydrazinecarbothioamide (pH 8.2, 37°C) [Aslam 2011]; 0.000707 mM for (E)-1-(4-bromobenzylidene)thiosemicarbazide (pH 8.2, 37°C) [Aslam 2011]
IC50 in Canavalia ensiformis: 0.000746 mM for (E)-2-((E)-but-2-enylidene)hydrazinecarbothioamide (pH 8.2, 37°C) [Aslam 2011]; 0.000767 mM for (E)-1-(3-bromobenzylidene)thiosemicarbazide (pH 8.2, 37°C) [Aslam 2011]; 0.000887 mM for (E)-1-(4-methoxybenzylidene)thiosemicarbazide (pH 8.2, 37°C) [Aslam 2011]; 0.000989 mM for (E)-1-(3,4,5-trimethoxybenzylidene)thiosemicarbazide (pH 8.2, 37°C) [Aslam 2011]; 0.021 mM for Thiourea (pH 8.2, 37°C) [Aslam 2011]; 0.00013 mM for ethyl 4-[3-(3,4-dimethoxybenzoyl)thioureido]benzoate (pH 8.2, 37°C) [Saeed 2014]; 0.00021 mM for ethyl 4-[3-(4-methoxybenzoyl)thioureido]benzoate (pH 8.2, 37°C) [Saeed 2014]; 0.00026 mM for ethyl 4-[3-(3-chlorobenzoyl)thioureido]benzoate (pH 8.2, 37°C) [Saeed 2014]; 0.00028 mM for ethyl 4-[3-(2,4-dichlorobenzoyl)thioureido]benzoate (pH 8.2, 37°C) [Saeed 2014]; 0.00035 mM for ethyl 4-[3-(2-bromobenzoyl)thioureido]benzoate (pH 8.2, 37°C) [Saeed 2014]; 0.00047 mM for ethyl 4-[3-(3-methoxybenzoyl)thioureido]benzoate (pH 8.2, 37°C) [Saeed 2014]; 0.00051 mM for ethyl 4-(3-benzoylthioureido) benzoate (pH 8.2, 37°C) [Saeed 2014]; 0.00067 mM for ethyl 4-[3-(4-methylbenzoyl)thioureido]benzoate (pH 8.2, 37°C) [Saeed 2014]; 0.00073 mM for ethyl 4-[3-(2-fluorobenzoyl)thioureido]benzoate (pH 8.2, 37°C) [Saeed 2014]; 0.0017 mM for ethyl 4-[3-(3-methylbenzoyl)thioureido]benzoate (pH 8.2, 37°C) [Saeed 2014]; 0.0203 mM for Thiourea (pH and temperature not specified in the publication) [Saeed 2014]; 0.0432 mM for Acetohydroxamic acid (pH and temperature not specified in the publication) [Saeed 2014]; 0.00843 mM for 1-phenyl-3-(pyridin-3-yl)thiourea (pH 6.8, 30°C) [Khan 2014b]; 0.01103 mM for 1-(3-chlorophenyl)-3-(3,4-dichlorophenyl)thiourea (pH 6.8, 30°C) [Khan 2014b]; 0.01503 mM for 1-(3-chlorophenyl)-3-(m-tolyl)thiourea (pH 6.8, 30°C) [Khan 2014b]; 0.0159 mM for 1-(3-chlorophenyl)-3-(3-methylpyridin-2-yl)thiourea (pH 6.8, 30°C) [Khan 2014b]; 0.0163 mM for 1-(3-chlorophenyl)-3-(3,4-difluorophenyl)thiourea (pH 6.8, 30°C) [Khan 2014b]; 0.0183 mM for 1-(3-bromophenyl)-3-phenylthiourea (pH 6.8, 30°C) [Khan 2014b]; 0.0186 mM for 1-(3-chlorophenyl)-3-(p-tolyl)thiourea (pH 6.8, 30°C) [Khan 2014b]; 0.0191 mM for 1-(3-chlorophenyl)-3-(4-fluorophenyl)thiourea (pH 6.8, 30°C) [Khan 2014b]; 0.02006 mM for 1-(3-chlorophenyl)-3-(2-methoxyphenyl)thiourea (pH 6.8, 30°C) [Khan 2014b]; 0.0201 mM for 1-(5-chloro-2-methylphenyl)-3-(3-chlorophenyl)thiourea (pH 6.8, 30°C) [Khan 2014b]; 0.02033 mM for 1-(3-chlorophenyl)-3-(4-chlorophenyl)thiourea (pH 6.8, 30°C) [Khan 2014b]
IC50 in Canavalia ensiformis: 0.0209 mM for 1-(3-chlorophenyl)-3-(2,5-dimethylphenyl)thiourea (pH 6.8, 30°C) [Khan 2014b]; 0.021 mM for Thiourea (pH and temperature not specified in the publication) [Khan 2014b]; 0.022 mM for 1-(2-chlorophenyl)-3-(3-chlorophenyl)thiourea (pH 6.8, 30°C) [Khan 2014b]; 0.0227 mM for 1-(3-chlorophenyl)-3-(pyridin-4-ylmethyl)thiourea (pH 6.8, 30°C) [Khan 2014b]; 0.02303 mM for 1-(3-chlorophenyl)-3-(pyridin-3-ylmethyl)thiourea (pH 6.8, 30°C) [Khan 2014b]; 0.02336 mM for 1-phenyl-3-(pyridin-2-yl)thiourea (pH 6.8, 30°C) [Khan 2014b]; 0.0241 mM for 1-(3-chlorophenyl)-3-(2,4-dimethylphenyl)thiourea (pH 6.8, 30°C) [Khan 2014b]; 0.0243 mM for 1-(2,4-difluorophenyl)-3-phenylthiourea (pH 6.8, 30°C) [Khan 2014b]; 0.02446 mM for 1-(3-chlorophenyl)-3-(3-methoxyphenyl)thiourea (pH 6.8, 30°C) [Khan 2014b]; 0.02446 mM for 1-(3-chlorophenyl)-3-(pyridin-3-yl)thiourea (pH 6.8, 30°C) [Khan 2014b]; 0.0253 mM for 1-(3-methylpyridin-2-yl)-3-phenylthiourea (pH 6.8, 30°C) [Khan 2014b]; 0.0271 mM for 1-(3-chlorophenyl)-3-(2,3-dichlorophenyl)thiourea (pH 6.8, 30°C) [Khan 2014b]; 0.0274 mM for 1-(3-chlorophenyl)-3-(2,6-dimethylphenyl)thiourea (pH 6.8, 30°C) [Khan 2014b]; 0.02956 mM for 1-(3-chlorophenyl)-3-(4-methoxyphenyl)thiourea (pH 6.8, 30°C) [Khan 2014b]; 0.02993 mM for 1-(2,5-dimethoxyphenyl)-3-phenylthiourea (pH 6.8, 30°C) [Khan 2014b]; 0.03236 mM for 1-(furan-2-ylmethyl)-3-phenylthiourea (pH 6.8, 30°C) [Khan 2014b]; 0.0326 mM for 1-phenyl-3-(pyridin-4-ylmethyl)thiourea (pH 6.8, 30°C) [Khan 2014b]; 0.0335 mM for 1-phenyl-3-(pyridin-3-ylmethyl)thiourea (pH 6.8, 30°C) [Khan 2014b]; 0.03426 mM for 1-(4-bromophenyl)-3-phenylthiourea (pH 6.8, 30°C) [Khan 2014b]; 0.0344 mM for 1-(3-chlorophenyl)-3-(o-tolyl)thiourea (pH 6.8, 30°C) [Khan 2014b]; 0.03703 mM for 1-(3,5-dichloropyridin-2-yl)-3-phenylthiourea (pH 6.8, 30°C) [Khan 2014b]; 0.04096 mM for 1-(3-chlorophenyl)-3-(2,6-dichlorophenyl)thiourea (pH 6.8, 30°C) [Khan 2014b]; 0.0422 mM for 1-(3-chlorophenyl)-3-(2,4-dichlorophenyl)thiourea (pH 6.8, 30°C) [Khan 2014b]; 0.04393 mM for 1-phenyl-3-(pyridin-4-yl)thiourea (pH 6.8, 30°C) [Khan 2014b]; 0.0827 mM for 1-(5-bromo-6-methylpyridin-2-yl)-3-phenylthiourea (pH 6.8, 30°C) [Khan 2014b]; 0.0194 mM for 4-(2,4-dichlorophenyl)-6-(9-methyl-9H-carbazol-3-yl)-pyrimidin-2-amine (pH 6.8, 30°C) [Adsul 2013]; 0.0232 mM for 4-(3,4-dichlorophenyl)-6-(9-methyl-9H-carbazol-3-yl)-pyrimidin-2-amine (pH 6.8, 30°C) [Adsul 2013]; 0.0281 mM for 4-(2,5-dichlorophenyl)-6-(9-methyl-9H-carbazol-3-yl)-pyrimidin-2-amine (pH 6.8, 30°C) [Adsul 2013]
IC50 in Canavalia ensiformis: 0.0307 mM for 4-(3,4-dimethoxyphenyl)-6-(9-methyl-9H-carbazol-3-yl)-pyrimidin-2-amine (pH 6.8, 30°C) [Adsul 2013]; 0.0402 mM for 4-(2,4-difluorophenyl)-6-(9-methyl-9H-carbazol-3-yl)-pyrimidin-2-amine (pH 6.8, 30°C) [Adsul 2013]; 0.0452 mM for 4-(3,4-difluorophenyl)-6-(9-methyl-9H-carbazol-3-yl)-pyrimidin-2-amine (pH 6.8, 30°C) [Adsul 2013]; 0.0737 mM for 4-(9-methyl-9H-carbazol-3-yl)-6-(2,4,6-trimethoxyphenyl)-pyrimidin-2-amine (pH 6.8, 30°C) [Adsul 2013]; 0.0837 mM for 4-(3-aminophenyl)-6-(9-methyl-9H-carbazol-3-yl)-pyrimidin-2-amine (pH 6.8, 30°C) [Adsul 2013]; 0.0872 mM for 4-(9-methyl-9H-carbazol-3-yl)-6-(4-nitrophenyl)-pyrimidin-2-amine (pH 6.8, 30°C) [Adsul 2013]; 0.0951 mM for 4-(4-bromophenyl)-6-(9-methyl-9H-carbazol-3-yl)-pyrimidin-2-amine (pH 6.8, 30°C) [Adsul 2013]; 0.0954 mM for 4-(4-methoxyphenyl)-6-(9-methyl-9H-carbazol-3-yl)-pyrimidin-2-amine (pH 6.8, 30°C) [Adsul 2013]; 0.1 mM for 4-(4-chlorophenyl)-6-(9-methyl-9H-carbazol-3-yl)-pyrimidin-2-amine (above, pH 6.8, 30°C) [Adsul 2013]; 0.1 mM for 4-(4-fluorophenyl)-6-(9-methyl-9H-carbazol-3-yl)-pyrimidin-2-amine (above, pH 6.8, 30°C) [Adsul 2013]; 0.1 mM for 4-(9-methyl-9H-carbazol-3-yl)-6-(pyridin-2-yl)-pyrimidin-2-amine (above, pH 6.8, 30°C) [Adsul 2013]; 0.1 mM for 4-(9-methyl-9H-carbazol-3-yl)-6-(thiophen-2-yl)-pyrimidin-2-amine (above, pH 6.8, 30°C) [Adsul 2013]; 0.1 mM for 4-(9-methyl-9H-carbazol-3-yl)-6-phenylpyrimidin-2-amine (above, pH 6.8, 30°C) [Adsul 2013]; 0.021 mM for 8-methyl-2H-pyrido[1,2-a]pyrimidine-2,4(3H)-dione (pH not specified in the publication, 25°C) [Rauf 2012]; 0.014 mM for lyciumaside (30°C, pH 6.8) [Rehman 2019]; 0.0145 mM for feralolide (30°C, pH 6.8) [Rehman 2019]; 0.0167 mM for 4-(methoxymethyl)-5-methylbenzene-1,3-diol (30°C, pH 6.8) [Rehman 2019]; 0.021 mM for Thiourea (30°C, pH 7.8) [Rehman 2019]; 0.0256 mM for 6'-O-coumaroylaloesin (30°C, pH 6.8) [Rehman 2019]; 0.0368 mM for (2R,3S)-2-(3,4-dihydroxyphenyl)-3,4-dihydro-2H-1-benzopyran-3,5,7-triol (30°C, pH 6.8) [Rehman 2019]; 0.0373 mM for 7-methoxy-6'-O-coumaroylaloesin (30°C, pH 6.8) [Rehman 2019]; 0.0393 mM for feroxidin (30°C, pH 6.8) [Rehman 2019]; 0.1149 mM for aloe emodin (30°C, pH 6.8) [Rehman 2019]; 0.4164 mM for aloe emodin 11-O-alpha-D-rhamnopyranoside (30°C, pH 6.8) [Rehman 2019]; 0.4351 mM for (+)-costunolide (30°C, pH 6.8) [Rehman 2019]; 0.000209 mM for N-[(4-bromophenyl)carbamothioyl]-2-[4-(2-methylpropyl)phenyl]propanamide (pH 8.2, 37°C) [Abdul Fattah 2018]; 0.00021 mM for N-[(3,5-dinitrophenyl)carbamothioyl]-2-[4-(2-methylpropyl)phenyl]propanamide (pH 8.2, 37°C) [Abdul Fattah 2018]
IC50 in Canavalia ensiformis: 0.000211 mM for N-[(2,4-dinitrophenyl)carbamothioyl]-2-[4-(2-methylpropyl)phenyl]propanamide (pH 8.2, 37°C) [Abdul Fattah 2018]; 0.000212 mM for N-(benzylcarbamothioyl)-2-[4-(2-methylpropyl)phenyl]propanamide (pH 8.2, 37°C) [Abdul Fattah 2018]; 0.000215 mM for N-[(4-methoxyphenyl)carbamothioyl]-2-[4-(2-methylpropyl)phenyl]propanamide (pH 8.2, 37°C) [Abdul Fattah 2018]; 0.000218 mM for N-[(4-chlorophenyl)carbamothioyl]-2-[4-(2-methylpropyl)phenyl]propanamide (pH 8.2, 37°C) [Abdul Fattah 2018]; 0.000225 mM for N-[(2,3-dichlorophenyl)carbamothioyl]-2-[4-(2-methylpropyl)phenyl]propanamide (pH 8.2, 37°C, competitive inhibition, irreversible) [Abdul Fattah 2018]; 0.000235 mM for 2-[4-(2-methylpropyl)phenyl]-N-[(4-sulfamoylphenyl)carbamothioyl]propanamide (pH 8.2, 37°C) [Abdul Fattah 2018]; 0.000235 mM for 2-[4-(2-methylpropyl)phenyl]-N-[(3-nitrophenyl)carbamothioyl]propanamide (pH 8.2, 37°C, mixed-type inhibition) [Abdul Fattah 2018]; 18.5 mM for Thiourea (pH 8.2, 37°C) [Abdul Fattah 2018]; 0.0233 mM for Thiourea (37°C, pH 8.2) [Rauf 2015]
KM in Canavalia ensiformis: kinetic analysis of enzyme immobilized on acrylonitrile copolymer membranes chemically modified by different methods. KM-value of enzyme bound to membrane modified with NaOH + ethylendiamine and H2O2 is equal to that of free enzyme [Godjevargova 2005]; 3.2 mM for Urea (free enzyme or enzyme bound to membrane modified with NaOH + ethylendiamine and H2O2) [Godjevargova 2005]; 2.9 mM for Urea (pH 7.0, 38°C) [Krajewska 2009]; 4.2 mM for Urea (soluble urease, 37°C, pH not specified in the publication, Vmax: 200 micromol/min/mg) [Mangaldas 2010]; 8.81 mM for Urea (immobilized urease, 37°C, pH not specified in the publication, Vmax: 43.48 micromol/min/mg) [Mangaldas 2010]; 2.7 mM for Urea (estimated value, pH 7.0, 37°C) [Berlicki 2012]; steady-state kinetics analysis [Lodhi 2014, Khan 2014b]; 5.11 mM for Urea (pH 7.4, 25°C) [Du 2012]; 0.071 mM for Urea (pH 7.0, 25°C, soluble enzyme) [Dogac 2016]; 0.165 mM for Urea (pH 7.0, 25°C, urease encapsulated in chitosan nickel ferrite beads) [Dogac 2016]; 0.168 mM for Urea (pH 7.0, 25°C, urease encapsulated in chitosan-magnetite beads) [Dogac 2016]; 0.172 mM for Urea (pH 7.0, 25°C, urease encapsulated in chitosan-coated alginate-magnetite) [Dogac 2016]; 0.181 mM for Urea (pH 7.0, 25°C, urease encapsulated in chitosan-coated alginate-nickel) [Dogac 2016]; for Urea (a combined temperature-pH study of urease kinetics is performed at eight pHs between 5.0 and 8.3 in noninteracting biological buffers (MES and HEPES), at each pH at five temperatures between 15°C and 35°C. The analysis of the determined kinetic parameters KM and vmax shows that even though both the thermodynamic and activation parameters of the urease reaction are little pH-dependent) [Krajewska 2016]
kcat in Canavalia ensiformis: pH-variation study on steady-state kinetic parameters [Krajewska 2005]; 5913 s-1 for Urea (pH 7.0, 38°C) [Krajewska 2009]
kcat/KM in Canavalia ensiformis: 2000 mM-1 s-1 for Urea (pH 7.0, 38°C) [Krajewska 2009]
Specific activity in Canavalia ensiformis: 8.82 µmol/min/mg (purified enzyme, pH 7.0, 25°C) [Tekiner 2012]
Function in Canavalia ensiformis: ureases of Canavalia ensiformis are entomotoxic upon the release of internal peptides by insects digestive enzymes [Defferrari 2011]
Source tissue in Canavalia ensiformis: seed (cotyledons) [Dixon 1976]; leaf (expression of JBU and JBURE-II genes is induced in seedlings and in leaves treated with abscisic acid, a phytohormone involved in seed maturation and wound reponse) [Follmer 2008]; leaf (the expression of JBU and JBURE-II genes is induced in seedlings and in leaves treated with abscisic acid, a phytohormone involved in seed maturation and wound reponse) [Follmer 2008]; seedling (expression of JBU and JBURE-II genes is induced in seedlings and in leaves treated with abscisic acid, a phytohormone involved in seed maturation and wound reponse) [Follmer 2008]; seedling (the expression of JBU and JBURE-II genes is induced in seedlings and in leaves treated with abscisic acid, a phytohormone involved in seed maturation and wound reponse) [Follmer 2008]; seed [Lodhi 2014, Tekiner 2012]; commercial preparation [Du 2012]
Subunits in Canavalia ensiformis: x * 95000, SDS-PAGE, equilibrium sedimentation in presence of guanidinium chloride and 2-mercaptoethanol [Dixon 1979a]; homohexamer (2 Ni2+/subunit) [Kot 2008]; homohexamer (6 * 90770, without Ni ions, method not specified) [Krajewska 2009]; x * 90000 (SDS-PAGE), 90059.6 (predicted sequence) [Mulinari 2011]; hexamer (6 * 91000) [Tian 2015]; hexamer (6 * 90000) [Ponnuvel 2015]
Molecular weight in Canavalia ensiformis: 95000 Da (x * 95000, SDS-PAGE, equilibrium sedimentation in presence of guanidinium chloride and 2-mercaptoethanol) [Dixon 1979a]; 90000 Da (SDS-PAGE) [Balasubramanian 2009]; 90770 Da (alpha subunit of jack bean urease without Ni2+, method not specified) [Krajewska 2009]; 545300 Da (hexamer with 12 nickel ions included, method not specified) [Krajewska 2009]; 590000 Da (hexamer with 12 nickel ions included, sedimentation method) [Krajewska 2009]; 90000 Da (x * 90000 (SDS-PAGE), 90059.6 (predicted sequence)) [Mulinari 2011]
pH optimum in Canavalia ensiformis: 6.1 (assay at) [Marlier 2010]; 7.7 (assay at) [Kot 2010]; 6 (assay at) [Shabana 2010]; 6.8 (assay at) [Arfan 2010, Lodhi 2014, Khan 2014b, Adsul 2013]; 7.2 (assay at) [Krajewska 2011]; 7 (assay at) [Krajewska 2009, Tekiner 2012]; 8.2 (assay at) [Khan 2010a]; 5.5 (soluble urease and immobilized urease) [Mangaldas 2010]; 6.5 (immobilized urease) [Mangaldas 2010]; 8 (soluble urease and immobilized urease) [Mangaldas 2010]; 7.4 (assay at) [Du 2012]; 5.5-8 (urease encapsulated in chitosan-coated alginate-magnetite and chitosan-coated alginate-nickel ferrite beads) [Dogac 2016]; 6-7.5 (urease encapsulated in chitosan nickel ferrite beads) [Dogac 2016]; 6.5-7.5 (urease encapsulated in chitosan-magnetite beads) [Dogac 2016]; 7.5 (soluble enzyme) [Dogac 2016]
Temperature optimum in Canavalia ensiformis: 25 °C (assay at) [Marlier 2010, Du 2012, Tekiner 2012, Rauf 2012, Dogac 2016]; 37 °C (assay at) [Shabana 2010]; 30 °C (assay at) [Arfan 2010, Khan 2010a, Lodhi 2014, Khan 2014b, Adsul 2013]; 38 °C (assay at) [Krajewska 2009]
pI in Canavalia ensiformis: 5.6 (calculated) [Mulinari 2011]
pH stability in Canavalia ensiformis: a significant increase in pH stability is observed for urease-encapsulated magnetic beads compared with the free urease for both acidic and alkaline medium [Dogac 2016]
Thermal stability in Canavalia ensiformis: 35 °C (activity of free urease significantly decreases above 35°C) [Dogac 2016]; 70 °C (urease-encapsulated magnetic beads protect the stability of 30-45% relative activity at 70°C) [Dogac 2016]
Stability in Canavalia ensiformis: enhancement of stability of immobilised urease by biocompatible polymer-conjugated magnetic beads for the industrial application based on removal of urea significant increase in pH stability for urease-encapsulated magnetic beads compared with the free urease for both acidic and alkaline medium [Dogac 2016]; urease encapsulated in chitosan nickel ferrite beads shows 50% loss of activity after 18 reuses [Dogac 2016]; urease encapsulated in chitosan-coated alginate-magnetite shows 50% loss of activity after 14 reuses [Dogac 2016]; urease encapsulated in chitosan-coated alginate-nickel ferrite beads shows 50% loss of activity after 14 reuses [Dogac 2016]; urease encapsulated in chitosan-magnetite beads shows 50% loss of activity after 18 reuses [Dogac 2016]; interaction with silver nanoparticles result in destabilization of hexameric nature of the enzyme which is otherwise highly stable [Ponnuvel 2015]
Crystal structure in Canavalia ensiformis: urease is crystallized and the resulting crystals are diffracted to 2.05 A resolution using synchrotron radiation. The crystals belong to the hexagonal space group P6(3)322, with unit-cell parameters a = b = 138.57, c = 198.36 A [Balasubramanian 2009]; urease is crystallized at 2.05 A resolution. The active-site architecture of JBU is similar to that of bacterial ureases containing a bi-nickel center. JBU has a bound phosphate and covalently modified residue (Cys592) by beta-mercaptoethanol at its active site. By correlating the structural information of JBU with the available biophysical and biochemical data on insecticidal properties of plant ureases, it is hypothesized that the amphipathic beta-hairpin located in the entomotoxic peptide region of plant ureases might form a membrane insertion beta-barrel as found in beta-poreforming toxins [Balasubramanian 2010]
Cloning in Canavalia ensiformis: heterologous expression of the insecticidal peptide Jaburetox-2Ec, derived from an internal sequence of JBURE-II urease isoform in Escherichia coli [Mulinari 2007]; His-tagged version expressed in Escherichia coli BL21 STAR (DE3) [Mulinari 2011]; expression in the Escherichia coli BL21 (DE3) pT7-7 system [Tian 2015]
Purification in Canavalia ensiformis: using acetone precipitation, gel filtration and ion-exchange chromatography [Balasubramanian 2009]; commercial preparation [Berlicki 2012, Defferrari 2011]; immobilized metal ion affinity chromatography (Ni2+), purified protein without enzymatic activity, recombinant Escherichia coli cells positive tested for urease activity in a urea segregation agar assay [Mulinari 2011]; native enzyme 162fold from jack bean meal by immobilized metal affinity chromatography using Cu2+ chelated poly(hydroxyethyl methacrylate-N-methacryloyl-(L)-histidine methyl ester) [PHEMAH-Cu2+]-based cryogels, gel resin synthesis and method evaluation and optimization, first- and second-order kinetic constants for enzyme binding, overview. The enzyme can be repeatedly bound and eluted from (PHEMAH)-Cu2+ cryogel with less than 10% loss in column capacity [Tekiner 2012]

References:
[Dixon 1979a] Dixon, N.E.; Blakeley, R.L.; Zerner, B. Jack bean urease (EC 3.5.1.5). I. A simple dry ashing procedure for the microdetermination of trace metals in proteins. The nickel content of urease (1979), Can. J. Biochem., 58, 469-473.
[Dixon 1976] Dixon, N.E.; Gazzola, C.; Blakeley, R.L.; Zerner, B. Metal ions in enzymes using ammonia or amides (1976), Science, 191, 1144-1150.
[Godjevargova 2005] Godjevargova, T.; Gabrovska, K. Kinetic parameters of urease immobilized on modified acrylonitrile copolymer membranes in the presence and absence of Cu(II) ions (2005), Macromol. Biosci., 5, 459-466.
[Krajewska 2005] Krajewska, B.; Ciurli, S. Jack bean (Canavalia ensiformis) urease. Probing acid-base groups of the active site by pH variation (2005), Plant Physiol. Biochem., 43, 651-658.
[Mulinari 2007] Mulinari, F.; Staniscuaski, F.; Bertholdo-Vargas, L.R.; Postal, M.; Oliveira-Neto, O.B.; Rigden, D.J.; Grossi-de-Sa, M.F.; Carlini, C.R. Jaburetox-2Ec: An insecticidal peptide derived from an isoform of urease from the plant Canavalia ensiformis (2007), Peptides, 28, 2042-2050.
[Follmer 2008] Follmer, C. Insights into the role and structure of plant ureases (2008), Phytochemistry, 69, 18-28.
[Font 2008] Font, M.; Dominguez, M.J.; Sanmartin, C.; Palop, J.A.; San-Francisco, S.; Urrutia, O.; Houdusse, F.; Garcia-Mina, J.M. Structural characteristics of phosphoramide derivatives as urease inhibitors. Requirements for activity (2008), J. Agric. Food Chem., 56, 8451-8460.
[Kot 2008] Kot, M.; Bicz, A. Inactivation of jack bean urease by N-ethylmaleimide: pH dependence, reversibility and thiols influence (2008), J. Enzyme Inhib. Med. Chem., 23, 514-520.
[Krajewska 2008] Krajewska, B. Mono- (Ag, Hg) and di- (Cu, Hg) valent metal ions effects on the activity of jack bean urease. Probing the modes of metal binding to the enzyme (2008), J. Enzyme Inhib. Med. Chem., 23, 535-542.
[Ansari 2009] Ansari, F.L.; Wadood, A.; Ullah, A.; Iftikhar, F.; Ul-Haq, Z. In silico studies of urease inhibitors to explore ligand-enzyme interactions (2009), J. Enzyme Inhib. Med. Chem., 24, 151-156.
[Balasubramanian 2009] Balasubramanian, A.; Ponnuraj, K. Purification, crystallization and preliminary X-ray analysis of urease from jack bean (Canavalia ensiformis) (2009), Acta Crystallogr. Sect. F, 65, 949-951.
[Marlier 2010] Marlier, J.F.; Robins, L.I.; Tucker, K.A.; Rawlings, J.; Anderson, M.A.; Cleland, W.W. A Kinetic and Isotope Effect Investigation of the Urease-Catalyzed Hydrolysis of Hydroxyurea (2010), Biochemistry, 49, 8213-8219.
[Kot 2010] Kot, M.; Karcz, W.; Zaborska, W. 5-Hydroxy-1,4-naphthoquinone (juglone) and 2-hydroxy-1,4-naphthoquinone (lawsone) influence on jack bean urease activity: Elucidation of the difference in inhibition activity (2010), Bioorg. Chem., 38, 132-137.
[Shabana 2010] Shabana, S.; Kawai, A.; Kai, K.; Akiyama, K.; Hayashi, H. Inhibitory activity against urease of quercetin glycosides isolated from Allium cepa and Psidium guajava (2010), Biosci. Biotechnol. Biochem., 74, 878-880.
[You 2010] You, Z.L.; Ni, L.L.; Shi, D.H.; Bai, S. Synthesis, structures, and urease inhibitory activities of three copper(II) and zinc(II) complexes with 2-{[2-(2-hydroxyethylamino)ethylimino]methyl}-4-nitrophenol (2010), Eur. J. Med. Chem., 45, 3196-3199.
[Arfan 2010] Arfan, M.; Ali, M.; Ahmad, H.; Anis, I.; Khan, A.; Choudhary, M.I.; Shah, M.R. Urease inhibitors from Hypericum oblongifolium WALL (2010), J. Enzyme Inhib. Med. Chem., 25, 296-299.
[Akhtar 2010] Akhtar, T.; Hameed, S.; Khan, K.M.; Khan, A.; Choudhary, M.I. Design, synthesis, and urease inhibition studies of some 1,3,4-oxadiazoles and 1,2,4-triazoles derived from mandelic acid (2010), J. Enzyme Inhib. Med. Chem., 25, 572-576.
[Krajewska 2011] Krajewska, B.; Brindell, M. Urease activity and l-ascorbic acid (2011), J. Enzyme Inhib. Med. Chem., 26, 309-318.
[Balasubramanian 2010] Balasubramanian, A.; Ponnuraj, K. Crystal structure of the first plant urease from jack bean: 83 years of journey from its first crystal to molecular structure (2010), J. Mol. Biol., 400, 274-283.
[Krajewska 2009] Krajewska, B. Ureases I. Functional, catalytic and kinetic properties: A review (2009), J. Mol. Catal. B, 59, 9-21.
[Khan 2010a] Khan, K.M.; Wadood, A.; Ali, M.; Zia-Ullah, M.; Ul-Haq, Z.; Lodhi, M.A.; Khan, M.; Perveen, S.; Choudhary, M.I. Identification of potent urease inhibitors via ligand- and structure-based virtual screening and in vitro assays (2010), J. Mol. Graph. Model., 28, 792-798.
[Mangaldas 2010] Mangaldas, K.; Rajput, Y.; Sharma, R. Urease immobilization on arylamine glass beads and its characterization (2010), J. Plant Biochem. Biotechnol., 19, 73-77.
[Berlicki 2012] Berlicki, L.; Bochno, M.; Grabowiecka, A.; Bialas, A.; Kosikowska, P.; Kafarski, P. N-Substituted aminomethanephosphonic and aminomethane-P-methylphosphinic acids as inhibitors of ureases (2012), Amino Acids, 42, 1937-1945.
[Mulinari 2011] Mulinari, F.; Becker-Ritt, A.B.; Demartini, D.R.; Ligabue-Braun, R.; Staniscuaski, F.; Verli, H.; Fragoso, R.R.; Schroeder, E.K.; Carlini, C.R.; Grossi-de-Sa, M.F. Characterization of JBURE-IIb isoform of Canavalia ensiformis (L.) DC urease (2011), Biochim. Biophys. Acta, 1814, 1758-1768.
[Khan 2010b] Khan, I.; Ali, S.; Hameed, S.; Rama, N.H.; Hussain, M.T.; Wadood, A.; Uddin, R.; Ul-Haq, Z.; Khan, A.; Ali, S.; Choudhary, M.I. Synthesis, antioxidant activities and urease inhibition of some new 1,2,4-triazole and 1,3,4-thiadiazole derivatives (2010), Eur. J. Med. Chem., 45, 5200-5207.
[Aslam 2011] Aslam, M.A.; Mahmood, S.U.; Shahid, M.; Saeed, A.; Iqbal, J. Synthesis, biological assay in vitro and molecular docking studies of new Schiff base derivatives as potential urease inhibitors (2011), Eur. J. Med. Chem., 46, 5473-5479.
[Defferrari 2011] Defferrari, M.S.; Demartini, D.R.; Marcelino, T.B.; Pinto, P.M.; Carlini, C.R. Insecticidal effect of Canavalia ensiformis major urease on nymphs of the milkweed bug Oncopeltus fasciatus and characterization of digestive peptidases (2011), Insect Biochem. Mol. Biol., 41, 388-399.
[Lodhi 2014] Lodhi, M.A.; Shams, S.; Choudhary, M.I.; Lodhi, A.; Ul-Haq, Z.; Jalil, S.; Nawaz, S.A.; Khan, K.M.; Iqbal, S.; Rahman, A.U. Structural basis of binding and rationale for the potent urease inhibitory activity of biscoumarins (2014), BioMed Res. Int., 2014, 935039.
[Saeed 2014] Saeed, A.; Khan, M.S.; Rafique, H.; Shahid, M.; Iqbal, J. Design, synthesis, molecular docking studies and in vitro screening of ethyl 4-(3-benzoylthioureido) benzoates as urease inhibitors (2014), Bioorg. Chem., 52, 1-7.
[Khan 2014b] Khan, K.M.; Naz, F.; Taha, M.; Khan, A.; Perveen, S.; Choudhary, M.I.; Voelter, W. Synthesis and in vitro urease inhibitory activity of N,N'-disubstituted thioureas (2014), Eur. J. Med. Chem., 74, 314-323.
[Adsul 2013] Adsul, L.K.; Bandgar, B.P.; Chavan, H.V.; Jalde, S.S.; Dhakane, V.D.; Shirfule, A.L. Synthesis and biological evaluation of novel series of aminopyrimidine derivatives as urease inhibitors and antimicrobial agents (2013), J. Enzyme Inhib. Med. Chem., 28, 1316-1323.
[Du 2012] Du, N.; Sheng, L.; Xu, H.; Song, C.; Chen, S. Kinetics of competitive inhibition of jack bean urease by boric acid (2012), J. Mol. Catal. B, 82, 53-58.
[Tekiner 2012] Tekiner, P.; Percin, I.; Erguen, B.; Yavuz, H.; Aksoez, E. Purification of urease from jack bean (Canavalia ensiformis) with copper (II) chelated poly(hydroxyethyl methacrylate-N-methacryloyl-(L)-histidine methyl ester) cryogels (2012), J. Mol. Recognit., 25, 549-554.
[Rauf 2012] Rauf, A.; Liaqat, S.; Qureshi, A.; Yaqub, M.; Rehman, A.; Hassan, M.; Chohan, Z.; Nasim, F.; Hadda, T. Synthesis, characterization, and urease inhibition of 5-substituted-8-methyl-2H-pyrido[1,2-a]pyrimidine-2,4(3H)-diones (2012), Med. Chem. Res., 21, 60-74.
[Dogac 2016] Dogac, Y.I.; Teke, M. Synthesis and characterisation of biocompatible polymer-conjugated magnetic beads for enhancement stability of urease (2016), Appl. Biochem. Biotechnol., 179, 94-110 .
[Tian 2015] Tian, B.; Wong, W.Y.; Hegmann, E.; Gaspar, K.; Kumar, P.; Chao, H. Production and characterization of a camelid single domain antibody-urease enzyme conjugate for the treatment of cancer (2015), Bioconjug. Chem., 26, 1144-1155 .
[Rehman 2019] Rehman, N.U.; Khan, A.; Al-Harrasi, A.; Khiat, M.; Hussain, H.; Wadood, A.; Riaz, M. Natural urease inhibitors from Aloe vera resin and Lycium shawii and their structural-activity relationship and molecular docking study (2019), Bioorg. Chem., 88, 102955 .
[Abdul Fattah 2018] Abdul Fattah, T.; Saeed, A.; Channar, P.A.; Ashraf, Z.; Abbas, Q.; Hassan, M.; Larik, F.A. Synthesis, enzyme inhibitory kinetics, and computational studies of novel 1-(2-(4-isobutylphenyl) propanoyl)-3-arylthioureas as Jack bean urease inhibitors (2018), Chem. Biol. Drug Des., 91, 434-447 .
[Rauf 2015] Rauf, M.K.; Yaseen, S.; Badshah, A.; Zaib, S.; Arshad, R.; Imtiaz-Ud-Din, R.; Tahir, M.N.; Iqbal, J. Synthesis, characterization and urease inhibition, in vitro anticancer and antileishmanial studies of Ni(II) complexes with N,N,N-trisubstituted thioureas (2015), J. Biol. Inorg. Chem., 20, 541-554 .
[Krajewska 2016] Krajewska, B. A combined temperature-pH study of urease kinetics. Assigning pKa values to ionizable groups of the active site involved in the catalytic reaction (2016), J. Mol. Catal. B, 124, 70-76 .
[Ponnuvel 2015] Ponnuvel, S.; Subramanian, B.; Ponnuraj, K. Conformational change results in loss of enzymatic activity of jack bean urease on its interaction with silver nanoparticle (2015), Protein J., 34, 329-337 .